FBXO4: pathway-derived functional interactions
Reactome functional interaction network. Organism: Homo sapiens.

- FBXO4 acts on [catalysis, same complex, shared input] UBE2A.
- FBXO4 acts on and is acted on by [catalysis, same complex, shared input] CCDC22, COMMD1, CUL1, DCUN1D3, RBX1, RPS27A, SKP1, UBA52, UBB, UBC.
- FBXO4 acts on and is acted on by [catalysis, shared input] BTRC, CCNF, DTX3L, FBXL12, FBXL13, FBXL14, FBXL15, FBXL16, FBXL18, FBXL19, FBXL20, FBXL21P, FBXL22, FBXL3, FBXL4, FBXL5, FBXL7, FBXL8, FBXO10, FBXO11, FBXO15, FBXO17, FBXO2, FBXO21, FBXO22, FBXO27, FBXO30, FBXO31, FBXO32, FBXO40, FBXO41, FBXO44, FBXO6, FBXO7, FBXO9, FBXW10, FBXW11, FBXW12, FBXW2, FBXW4, FBXW5, FBXW7, FBXW8, FBXW9, HECTD2, HERC5, HERC6, HUWE1, LMO7, LONRF1, MIB2, MYLIP, NEDD4L, RBBP6, RBCK1, RLIM, RNF114, RNF115, RNF144B, RNF19A, RNF19B, RNF213, RNF217, SIAH1, SIAH2, SKP2, SMURF2, SPSB1, TRIM21, TRIM36, TRIM69, TRIP12, UBR2, UNKL, WSB1, ZNRF1, ZNRF2.
- FBXO4 is acted on by [catalysis, inhibition, same complex, shared input] DCUN1D1, NEDD8, UBE2M.
- FBXO4 is acted on by [catalysis] COPS2, COPS3, COPS4, COPS5, COPS6, COPS7A, COPS7B, COPS8, GPS1.
- FBXO4 is functionally linked, without direction, to [same complex, shared input] CAND1.